Pathway figure: mTOR: A Potential New Target in Nonalcoholic Fatty Liver Disease
Paper: mTOR: A Potential New Target in Nonalcoholic Fatty Liver Disease. Jiayao Feng, et al. Int J Mol Sci. 2022 Aug;23(16):9196. PMC9409235, F3
Possible Homo sapiens genes, matched automatically to the figure's text: TXNIP, ULK1, FOXO1, TFEB, PPARD, OSR1, PTEN, DNMT3A, TLR2, TLR9, TLR4, NLRP3
Possible Mus musculus genes, matched automatically to the figure's text: Txnip, Rictor, Ulk1, Foxo1, Tfeb, Ppard, Osr1, Pten, Dnmt3a, Tlr2, Tlr9, Nlrp3

Caption: Diagram of the mechanism by which mTOR influences NAFLD based on the intestinal flora, autophagy, inflammation, genetic polymorphisms, and epigenetics. (a). LPS in the blood regulates the TLR family through the gut–liver axis, the intestinal flora and ghrelin, thus polarizing macrophages towards the proinflammatory M1 phenotype, inhibiting constitutively active Rictor in mTORC2 by releasing miR-192-5P from autophagic vesicles and ultimately affecting liver inflammation (via TNF-α, IL-1, IL-6, IL-10, etc.). (b). mTORC1, as the center of autophagy regulation, is closely associated with AMPK, TXINP, and the ULK1 and VPS34 complexes, and can affect liver inflammation through TFEB and eLF4E. (c). Akt and PI3K, which are upstream of mTORC1, are closely associated with genetic polymorphisms and epigenetic modification of WNK, OSR1, and EGFR-3′-UTR (SNP). DNMT3A and SQLE are key genes in the mTORC1-mediated NF-KB pathway that are regulated by genetic polymorphisms and epigenetics. (d). mTORC1 directly regulates S6K1 and phosphorylates Lipin-1 to inhibit SREBP-1 and influence PPAR, a key gene in OS. (e). mTORC1 can directly inhibit PPAR-α-mediated fatty acid metabolism and thus inhibit OS.
